ModelSEED biochemistry: compounds

Acyl-protein-thioesters (cpd22309): formula C15H25N3O9PR3S, charge 0; SMILES *[NH2+][C@@H](COP(=O)([O-])OCC(C)(C)[C@@H](O)C(=O)NCCC(=O)NCCSC(*)=O)C(*)=O; synonyms O-(S-[long-chain fatty acyl]pantetheine-4'-phosphoryl)serine residue; O-(S-fatty acylpantetheine-4'-phosphoryl)-L-serine residue; O-[S-(medium-chain fatty acyl)pantetheine-4'-phosphoryl]serine residue; an acyl-protein thioester; an ultra-long-chain di-unsaturated fatty acyl-pantetheine-4'-phosphoryl-L-serine residue; an ultra-long-chain mono-unsaturated fatty acyl-pantetheine-4'-phosphoryl-L-serine residue; ultra-long-chain di-unsaturated fatty acyl-phosphopantetheineL-Ser(1-) residue; ultra-long-chain mono-unsaturated fatty acyl-phosphopantetheine-L-Ser(1-) residue; MetaCyc Acyl-protein-thioesters; ChEBI 133242, 133243, 138651; reaction: ATP + Carboxylates + General-Protein-Substrates <=> PPi + AMP + Acyl-protein-thioesters (rxn18998)
Acylcholines (cpd22310): formula C6H13NO2R, charge 1; SMILES *C(=O)OCC[N+](C)(C)C; MetaCyc Acylcholines; reaction: H2O + Acylcholines <=> Choline + Carboxylates (rxn19303)
Adenine57-Adenine58-tRNAs (cpd22311): formula C20H22N10O16P3R2, charge -3; SMILES *OP(=O)([O-])OC[C@H]1O[C@@H](n2cnc3c(N)ncnc32)[C@H](O)[C@@H]1OP(=O)([O-])OC[C@H]1O[C@@H](n2cnc3c(N)ncnc32)[C@H](O)[C@@H]1OP(=O)([O-])O*; synonyms an adenine57/adenine58 in tRNA; MetaCyc Adenine57-Adenine58-tRNAs; reaction: 2 S-Adenosyl-L-methionine + Adenine57-Adenine58-tRNAs <=> 2 S-Adenosyl-homocysteine + N1-MeAdenine57-MeAdenine58-tRNAs (rxn22931)
Aerobacter-Polysaccharides (cpd22314): formula C26H41O21R2, charge -1; SMILES *C[C@H]1O[C@H](CO)[C@H](O)[C@H](O[C@H]2O[C@H](CO)[C@@H](O)[C@H](O[C@@H]3O[C@H](CO)[C@H](O)[C@H](CO*)[C@H]3O)[C@@H]2O[C@@H]2O[C@H](C(=O)[O-])[C@H](O)[C@H](O)[C@H]2O)[C@H]1O; synonyms capsular polysaccharide (Aerobacter aerogenes); {Gal-alpha(1->3)-[GlcA-beta(1->2)]-Man-alpha(1->3)-Gal}n; MetaCyc Aerobacter-Polysaccharides
Aliphatic-Aldoximes (cpd22324): formula CH3NOR, charge 1; SMILES */C=[NH+]/O; MetaCyc Aliphatic-Aldoximes; reaction: Aliphatic-Aldoximes <=> H2O + H+ + Aliphatic-Nitriles (rxn18963)
Aliphatic-Amides (cpd22326): formula CHNOR2, charge 0; SMILES *NC(*)=O; MetaCyc Aliphatic-Amides; reaction: H+ + Aliphatic-Amides <=> H2O + Nitriles (rxn20284)
Aliphatic-N-Acetyl-Diamines (cpd22328): synonyms N-acetyl-diamine; aliphatic N-acetyl-diamine; an N-acetyl-diamine; an aliphatic N-acetyl-diamine; MetaCyc Aliphatic-N-Acetyl-Diamines; reaction: Acetyl-CoA + Aliphatic-Alpha-Omega-Diamines <=> CoA + H+ + Aliphatic-N-Acetyl-Diamines (rxn19472)
Aliphatic-Omega-Amino-Aldehydes (cpd22330): synonyms aliphatic omega-aminoaldehyde; an aliphatic omega-aminoaldehyde; omega-aminoaldehyde; MetaCyc Aliphatic-Omega-Amino-Aldehydes; reaction: 2-Oxoglutarate + Aliphatic-Alpha-Omega-Diamines <=> L-Glutamate + Aliphatic-Omega-Amino-Aldehydes (rxn19473)
Aliphatic-aldehydes-or-ketones (cpd22332): synonyms an aliphatic aldehyde or ketone; MetaCyc Aliphatic-aldehydes-or-ketones; reaction: Aliphatic-S-hydroxynitriles <=> HCN + Aliphatic-aldehydes-or-ketones (rxn22085)
Alkanesulfonates (cpd22335): formula CH2O3RS, charge -1; SMILES *CS(=O)(=O)[O-]; synonyms alkanesulfonate; an alkylsulfonate; MetaCyc Alkanesulfonates; reaction: O2 + FMNH2 + Alkanesulfonates <=> H2O + FMN + Sulfite + Aldehydes (rxn26030)
Alpha-selinene (cpd22365): formula C15H24, charge 0, mass 204.0; SMILES C=C(C)C1CCC2(C)CCC=C(C)C2C1; InChIKey OZQAPQSEYFAMCY-UHFFFAOYSA-N; MetaCyc Alpha-selinene; reaction: Farnesyldiphosphate => PPi + Alpha-selinene (rxn25015)
Alpha-tubulins (cpd22366): formula C12H15N3O7R3, charge -1; SMILES *[NH2+][C@@H](*)C(=O)N[C@@H](CCC(=O)[O-])C(=O)N[C@@H](CCC(=O)[O-])C(*)=O; MetaCyc Alpha-tubulins; reaction: ATP + L-Tyrosine + Detyrosinated-alpha--tubulins <=> ADP + Phosphate + Alpha-tubulins (rxn19003)
AminoAcyl-tRNAs (cpd22371): MetaCyc AminoAcyl-tRNAs; reaction: AminoAcyl-tRNAs + Peptidyl-tRNAs <=> Peptidyl-AminoAcyl-tRNAs + tRNA-Holder (rxn20518)
Anthocyanidin-malonyl-beta-D-glucosides (cpd22374): formula C24H13O10R9, charge 0; SMILES *c1c(*)c(*)c(-c2[o+]c3c(*)c(*)c(*)c(*)c3cc2O[C@@H]2O[C@@H](COC(=O)CC(=O)[O-])[C@@H](O)[C@H](O)[C@H]2O)c(*)c1*; synonyms an anthocyanidin-3-O-(6-O-malonyl-beta-D-glucoside); MetaCyc Anthocyanidin-malonyl-beta-D-glucosides; reaction: Malonyl-CoA + Anthocyanidin-3-O-beta-D-glucosides <=> CoA + Anthocyanidin-malonyl-beta-D-glucosides (rxn17466)
Anthocyanin-3-O-beta-D-glucosides (cpd22376): formula C21H21O7, charge 1; SMILES OC[C@H]1O[C@@H](Oc2cc3ccccc3[o+]c2-c2ccccc2)[C@H](O)[C@@H](O)[C@@H]1O; InChIKey MEQJMMBFNYEOGP-GQUPQBGVSA-N; MetaCyc Anthocyanin-3-O-beta-D-glucosides; reaction: Anthocyanins + UDP-GLUCOSE => UDP + Anthocyanin-3-O-beta-D-glucosides (rxn17583)
Anthocyanins (cpd22377): formula C15H11O, charge 1; SMILES c1ccc(-c2ccc3ccccc3[o+]2)cc1; InChIKey NWKFECICNXDNOQ-UHFFFAOYSA-N; synonyms an anthocyanidin glycoside; an anthocyanin; MetaCyc Anthocyanins; reaction: Anthocyanins + UDP-GLUCOSE => UDP + Anthocyanin-3-O-beta-D-glucosides (rxn17583)
Apo-AsbD-Proteins (cpd22379): formula C3H6NO2R2, charge 1; SMILES *[NH2+][C@@H](CO)C(*)=O; synonyms AsbD acyl-carrier protein; an apo-AsbD acyl-carrier protein; MetaCyc Apo-AsbD-Proteins; reaction: CoA + Apo-AsbD-Proteins <=> Adenosine 3-5-bisphosphate + H+ + Holo-AsbD-Proteins (rxn21032)
Apo-Propionyl-CoA-CO2-ligases (cpd22381): formula C7H14N3O2R2, charge 1; SMILES *NC(=O)[C@H](CCCC[NH3+])NC(*)=O; MetaCyc Apo-Propionyl-CoA-CO2-ligases; reaction: ATP + BIOT + Apo-Propionyl-CoA-CO2-ligases <=> PPi + AMP + H+ + Propionyl-CoA-CO2-ligases (rxn19008)
Arabinogalactan (cpd22386): synonyms an arabinogalactan; MetaCyc Arabinogalactan; reaction: H2O + Arabinogalactan <=> a-galctotetrose (rxn18003)
Aralkylamines (cpd22389): formula CH5NR, charge 1; SMILES *C[NH3+]; synonyms ArCH2NH2; MetaCyc Aralkylamines; reaction: H2O + Aralkylamines + 2 Oxidized-Azurins <=> NH3 + 2 H+ + Aryl-Aldehyde + 2 Reduced-Azurins (rxn19177)
Archaeal-Flagellins (cpd22390): synonyms an archaeal flagellin; MetaCyc Archaeal-Flagellins; reaction: H2O + Archaeal-Preflagellins <=> Archaeal-Flagellins + Leader-Sequences (rxn23049)
Archaeal-Preflagellins (cpd22391): synonyms an archaeal preflagellin; MetaCyc Archaeal-Preflagellins; reaction: H2O + Archaeal-Preflagellins <=> Archaeal-Flagellins + Leader-Sequences (rxn23049)
Aromatic-S-hydroxynitriles (cpd22396): formula C2H2NOR, charge 0; SMILES *[C@H](O)C#N; synonyms an aromatic (S)-hydroxynitrile; MetaCyc Aromatic-S-hydroxynitriles; reaction: Aromatic-S-hydroxynitriles <=> HCN + Aryl-Aldehyde (rxn22086)
Aryl-Sulfate (cpd22402): formula O4RS, charge -1; SMILES *OS(=O)(=O)[O-]; MetaCyc Aryl-Sulfate; reaction: H2O + Aryl-Sulfate <=> Sulfate + H+ + Aryl-Alcohol (rxn19203)
Arylalkylamines (cpd22405): formula H3NR, charge 1; SMILES *[NH3+]; MetaCyc Arylalkylamines; reaction: H2O + N-Acetylarylalkylamines <=> Acetate + Arylalkylamines (rxn18168)
b-dgal-HEX-1:5 (cpd22407): synonyms b-xgal-HEX-1:5; beta-D-Galp; beta-Gal; MetaCyc B-DGAL-HEX-1:5, B-XGAL-HEX-1:5
b-dglc-HEX-1:5 (cpd22408): synonyms beta-D-Glcp; beta-Glc; MetaCyc B-DGLC-HEX-1:5
b-dman-HEX-1:5 (cpd22409): synonyms Manp; beta-D-Manp; beta-Man; MetaCyc B-DMAN-HEX-1:5
b-dxyl-PEN-1:5 (cpd22410): synonyms Xylp; b-xxyl-PEN-1:5; beta-D-Xylp; beta-Xyl; MetaCyc B-DXYL-PEN-1:5, B-XXYL-PEN-1:5
b-lgal-HEX-1:5 (cpd22411): synonyms 6:d; Galp; beta-Fuc; beta-L-Fucp; beta-L-Galp; MetaCyc B-LGAL-HEX-1:5, B-LGAL-HEX-1:5_6:D
barbital (cpd22413): formula C8H12N2O3, charge 0, mass 184.0; SMILES CCC1(CC)C(=O)NC(=O)NC1=O; InChIKey FTOAOBMCPZCFFF-UHFFFAOYSA-N; synonyms barbitone; diemal; diethylmalonylurea; ethylbarbital; medinal; veronal; MetaCyc BARBITAL
BAS 978 (cpd22414): formula C17H18F3N3O3, charge 0; SMILES CC1(C(O)/C(=C\c2ccc(C(F)(F)F)cc2)n2cncn2)COCOC1; InChIKey SBLFAGXVSMRMRX-MKMNVTDBSA-N; synonyms 1-(4-trifluormethyl)-2-(1,2,4-triazolyl-(1) )-3-(5-methyl-l,3-dioxan-5-yl)- propen-3-ol; LAB 150978; MetaCyc BAS-978
BS (cpd22423): formula C6H5O3S, charge -1, mass 158.0; SMILES O=S(=O)([O-])c1ccccc1; InChIKey SRSXLGNVWSONIS-UHFFFAOYSA-M; synonyms benzenesulfonate; benzenesulfonic acid; MetaCyc BENZENESULFONATE; reaction: NADH + O2 + H+ + BS => NAD + Catechol + Sulfite (rxn19243)
beta-alanine-methyl-ester (cpd22424): formula C4H10NO2, charge 1, mass 103.0; SMILES COC(=O)CC[NH3+]; InChIKey UZCXPYDBYUEZCV-UHFFFAOYSA-O; MetaCyc BETA-ALANINE-METHYL-ESTER
beta-kojibiose (cpd22428): formula C12H22O11, charge 0, mass 342.0; SMILES OC[C@H]1O[C@H](O[C@@H]2[C@@H](O)[C@H](O)[C@@H](CO)O[C@H]2O)[C@H](O)[C@@H](O)[C@@H]1O; InChIKey HIWPGCMGAMJNRG-LIZSDCNHSA-N; synonyms 2-alpha-D-glucosyl-beta-D-glucose; alpha-D-glucopyranosyl-( 1->2)-beta-D-glucopyranose; MetaCyc BETA-KOJIBIOSE
sodium borohydride (cpd22430): formula H4BNa, charge 0, mass 37.834; SMILES [BH4-].[Na+]; InChIKey YOQDYZUWIQVZSF-UHFFFAOYSA-N; synonyms sodium tetrahydridoborate; MetaCyc BH4NA
borohydride (cpd22434): formula H4B, charge -1, mass 15.0; SMILES [BH4-]; InChIKey CROBTXVXNQNKKO-UHFFFAOYSA-N; MetaCyc BOROHYDRIDE
Brij 97 (cpd22435): formula C38H76O11, charge 0; SMILES CCCCCCCC/C=C\CCCCCCCCOCCOCCOCCOCCOCCOCCOCCOCCOCCOCCO; InChIKey QYOVMAREBTZLBT-KTKRTIGZSA-N; synonyms Brij 96; polyoxyethylene (10) oleoyl ether; MetaCyc BRIJ97
bromoacetate (cpd22436): formula C2H2BrO2, charge -1, mass 139.0; SMILES O=C([O-])CBr; InChIKey KDPAWGWELVVRCH-UHFFFAOYSA-M; MetaCyc BROMOACETATE; reaction: GSH + bromoacetate <=> H+ + HBr + 2-S-Glutathionyl acetate (rxn26429)
butanamide (cpd22438): formula C4H9NO, charge 0, mass 87.0; SMILES CCCC(N)=O; InChIKey DNSISZSEWVHGLH-UHFFFAOYSA-N; synonyms butanimidic acid; butanoic acid, amide; butyramide; n-butylamide; n-butyramide; MetaCyc BUTYRAMIDE; reaction: butanamide => H2O + 1-cyanopropane (rxn47952)
Benzenediols (cpd22442): synonyms a benzenediol; MetaCyc Benzenediols; reaction: O2 + 4 Benzenediols <=> 2 H2O + 4 Benzosemiquinones (rxn20019)
Benzoin (cpd22443): formula C14H12O2, charge 0, mass 212.0; SMILES O=C(c1ccccc1)C(O)c1ccccc1; InChIKey ISAOCJYIOMOJEB-UHFFFAOYSA-N; MetaCyc Benzoin; reaction: Benzoin <=> 2 Benzaldehyde (rxn19226)
Benzosemiquinones (cpd22444): synonyms a benzosemiquinone; MetaCyc Benzosemiquinones; reaction: O2 + 4 Benzenediols <=> 2 H2O + 4 Benzosemiquinones (rxn20019)
Beta-D-Fructofuranosides (cpd22446): formula C6H11O6R, charge 0; SMILES *O[C@]1(CO)O[C@H](CO)[C@@H](O)[C@@H]1O; synonyms a beta-D-fructofuranoside; MetaCyc Beta-D-Fructofuranosides; reaction: H2O + Beta-D-Fructofuranosides <=> beta-D-Fructose + Glycosides (rxn41334)
Beta-adrenergic-receptors (cpd22459): synonyms a beta-adrenergic receptor; MetaCyc Beta-adrenergic-receptors; reaction: ATP + Beta-adrenergic-receptors <=> ADP + Beta-adrenergic-receptors-P (rxn17684)
Beta-adrenergic-receptors-P (cpd22460): synonyms a phosphorylated beta-adrenergic receptor; phospho-[?-adrenergic receptor]; MetaCyc Beta-adrenergic-receptors-P; reaction: ATP + Beta-adrenergic-receptors <=> ADP + Beta-adrenergic-receptors-P (rxn17684)
Beta-phellandrene (cpd22464): formula C10H16, charge 0, mass 136.0; SMILES C=C1C=CC(C(C)C)CC1; InChIKey LFJQCDVYDGGFCH-UHFFFAOYSA-N; MetaCyc Beta-phellandrene; reaction: Neryl diphosphate => PPi + Beta-phellandrene (rxn25012)
Bis-NAC-GLC-Man-Man-R (cpd22466): formula C28H47N2O21R2, charge 0; SMILES **O[C@@H]1O[C@H](CO)[C@@H](O)[C@H](O[C@H]2O[C@H](CO)[C@@H](O[C@@H]3O[C@H](CO)[C@@H](O)[C@H](O)[C@H]3NC(C)=O)[C@H](O)[C@@H]2O[C@@H]2O[C@H](CO)[C@@H](O)[C@H](O)[C@H]2NC(C)=O)[C@@H]1O; MetaCyc Bis-NAC-GLC-Man-Man-R; reaction: UDP-N-acetylglucosamine + NAc-Glc-Man-Man-R <=> UDP + H+ + Bis-NAC-GLC-Man-Man-R (rxn17525)
Blood-Group-Substance-B (cpd22468): MetaCyc Blood-Group-Substance-B; reaction: H2O + Blood-Group-Substance-B <=> Oligosaccharides (rxn23234)
Blood-Group-SubstanceA (cpd22469): MetaCyc Blood-Group-SubstanceA; reaction: H2O + Blood-Group-SubstanceA <=> Oligosaccharides (rxn17894)